Organism: Escherichia coli K-12 MG1655
EC: 5.6.2.4
Location: Cytoplasmic
General function: Replication, recombination and repair
Specific function: Has both ATPase and helicase activities. Unwinds DNA duplexes with 3' to 5' polarity with respect to the bound strand and initiates unwinding most effectively when a single-stranded region is present. Involved in the post-incision events of nucleotide excision repair and methyl-directed mismatch repair

Metabolites:
Adenosine triphosphate; ADP; Inorganic phosphate; Water

Gene Ontology:
Component: cell part; cytoplasm; intracellular part
Function: adenyl nucleotide binding; adenyl ribonucleotide binding; ATP binding; ATP-dependent DNA helicase activity; binding; catalytic activity; DNA binding; DNA helicase activity; helicase activity; hydrolase activity; hydrolase activity, acting on acid anhydrides; hydrolase activity, acting on acid anhydrides, in phosphorus-containing anhydrides; nucleic acid binding; nucleoside binding; nucleoside-triphosphatase activity; purine nucleoside binding; pyrophosphatase activity
Process: cellular macromolecule metabolic process; cellular process; DNA conformation change; DNA duplex unwinding; DNA geometric change; DNA metabolic process; DNA repair; DNA unwinding involved in replication; macromolecule metabolic process; metabolic process

References:
PMID 9278503, PMID 2254268, PMID 1379743, PMID 6324092, PMID 6379604, PMID 16738553, PMID 8419285, PMID 2943729

Protein: DNA helicase II (uvrD, b3813, UniProt P03018)